Protein: Sv2a (synaptic vesicle glycoprotein 2a)
Species: Mus musculus
Database: PhosphoSitePlus regulatory sites
Protein type: Membrane protein, integral; Membrane protein, multi-pass; Vesicle
UniProt: Q9JIS5

Modified sites with a known effect (3):
- S80 phosphorylation: DEEEGGAsSDATEGH | function: molecular association, regulation | protein binding: SYT1 (induced) | note: SV2A retrieval during SV endocytosis, Thr84 of SV2A is critical in promoting the interaction with synaptotagmin-1 | PMID 25673844
- S81 phosphorylation: EEEGGASsDATEGHD | function: molecular association, regulation | protein binding: SYT1 (induced) | note: SV2A retrieval during SV endocytosis, Thr84 of SV2A is critical in promoting the interaction with synaptotagmin-1 | PMID 25673844
- T84 phosphorylation: GGASSDAtEGHDEDD | function: molecular association, regulation | protein binding: SYT1 (induced) | note: SV2A retrieval during SV endocytosis, Thr84 of SV2A is critical in promoting the interaction with synaptotagmin-1 | PMID 25673844
